EC 1.1.1.30, 3-hydroxybutyrate dehydrogenase (SABIO-RK enzyme)
Other names: (R)-3-hydroxybutanoate:NAD+ oxidoreductase; NAD-beta-hydroxybutyrate dehydrogenase; hydroxybutyrate oxidoreductase; beta-hydroxybutyrate dehydrogenase; D-beta-hydroxybutyrate dehydrogenase; D-3-hydroxybutyrate dehydrogenase; D-(-)-3-hydroxybutyrate dehydrogenase; beta-hydroxybutyric acid dehydrogenase; 3-D-hydroxybutyrate dehydrogenase; beta-hydroxybutyric dehydrogenase
Class: Oxidoreductases > Acting on the CH-OH group of donors > With NAD(+) or NADP(+) as acceptor

Reactions measured:
- NAD+ + (R)-3-Hydroxybutanoate <-> NADH + H+ + Acetoacetate